EC 1.21.3.3: reticuline oxidase

Other names: berberine bridge enzyme; berberine-bridge-forming enzyme; tetrahydroprotoberberine synthase
Class: Oxidoreductases (EC 1.-.-.-) > Catalyzing the reaction X-H + Y-H = 'X-Y' (EC 1.21.-.-) > With oxygen as acceptor (EC 1.21.3.-)
Reaction catalysed:
- (S)-reticuline + O2 = (S)-scoulerine + H2O2 + H(+)
Rhea reactions: (S)-reticuline + O2 = (S)-scoulerine + H2O2 + H(+) (RHEA:19885)
Comments:
- Acts on (S)-reticuline and related compounds, converting the N-methyl group into the methylene bridge ('berberine bridge') of (S)-tetrahydroprotoberberines.
- The product of the reaction, (S)-scoulerine, is a precursor of protopine, protoberberine and benzophenanthridine alkaloid biosynthesis in plants.
- Formerly EC 1.5.3.9.
Cofactors recorded on its proteins: FAD (2), a metal cation (2)
Pathways recorded on its proteins:
- Alkaloid biosynthesis; (S)-scoulerine biosynthesis; (S)-scoulerine from (S)-reticuline (2)

Swiss-Prot proteins (2 in 2 organisms):
- Eschscholzia californica (California poppy): BBE1 (P30986)
- Papaver somniferum (Opium poppy): BBE1 (P93479)
